Organism: Xanthomonas oryzae pv. oryzae (strain PXO99A)

Sub-pathway: 1-deoxy-D-xylulose 5-phosphate from D-glyceraldehyde 3-phosphate and pyruvate
Step 1 of 1: 1-deoxy-D-xylulose-5-phosphate synthase, gene dxs (PXO_01171), UniProt B2SQV8, EC 2.2.1.7
  D-glyceraldehyde 3-phosphate + pyruvate + H(+) = 1-deoxy-D-xylulose 5-phosphate + CO2 [RHEA:12605]
  Cofactors: Mg(2+), thiamine diphosphate
  Function: Catalyzes the acyloin condensation reaction between C atoms 2 and 3 of pyruvate and glyceraldehyde 3-phosphate to yield 1-deoxy-D-xylulose-5-phosphate (DXP).
  Evidence for the pathway: by sequence model

Pathway: 1-deoxy-D-xylulose 5-phosphate biosynthesis (metabolic intermediate biosynthesis) in Xanthomonas oryzae pv. oryzae (strain PXO99A).
